Endosulfan
Myzus persicae, Comparative Toxicogenomics Database, MeSH D004726

Interactions in context:
- RDL gene mutant form results in decreased susceptibility to Endosulfan (PMID 9862468)
- RDL protein mutant form results in decreased susceptibility to Endosulfan (PMID 16027231)
